Insulin-like growth factor receptor signaling pathway 1 (Mouse)
Organism: Mus musculus
Type: Gene Ontology causal activity model
Sourced from: gomodel:R-HSA-2404192 and gomodel:R-HSA-2428933
Gene products: Grb2, Hras, Igf1, Igf1r, Map2k1, Map2k2, Mapk1, Mapk3, Raf1, Shc1, Sos1

Steps, upstream to downstream:
1. receptor ligand activity, enabled by Igf1 [PMID 32697974, PMID 35647546]
   part of: insulin-like growth factor receptor signaling pathway [PMID 32697974, PMID 8402901]
   directly positively regulates (+) step 2 (Igf1r insulin-like growth factor receptor activity) [PMID 32697974]

2. insulin-like growth factor receptor activity, enabled by Igf1r [PMID 19302825]
   ATP(4-) => ADP(3-) [PMID 19302825]
   part of: insulin-like growth factor receptor signaling pathway [PMID 32697974, PMID 8402901]
   directly positively regulates (+) step 3 (Igf1r protein tyrosine kinase activity) [PMID 12483226]

3. protein tyrosine kinase activity, enabled by Igf1r [PMID 9024787]
   part of: insulin-like growth factor receptor signaling pathway [PMID 9024787]
   directly positively regulates (+) step 4 (Shc1 transmembrane receptor protein tyrosine kinase adaptor activity) [PMID 12483226, PMID 9024787]

4. transmembrane receptor protein tyrosine kinase adaptor activity, enabled by Shc1 [PMID 12483226]
   part of: insulin-like growth factor receptor signaling pathway [PMID 12483226]
   directly positively regulates (+) step 5 (Grb2 guanyl-nucleotide exchange factor adaptor activity) [PMID 12483226]

5. guanyl-nucleotide exchange factor adaptor activity, enabled by Grb2 [PMID 8828504]
   part of: insulin-like growth factor receptor signaling pathway [PMID 12483226]
   directly positively regulates (+) step 6 (Sos1 guanyl-nucleotide exchange factor activity)

6. guanyl-nucleotide exchange factor activity, enabled by Sos1 [PMID 11524436, PMID 7799946]
   part of: insulin-like growth factor receptor signaling pathway [PMID 8828504]
   directly positively regulates (+) step 7 (Hras protein-membrane adaptor activity) [PMID 32816843]

7. protein-membrane adaptor activity, enabled by Hras [PMID 16405865]
   part of: insulin-like growth factor receptor signaling pathway [PMID 8828504]
   directly positively regulates (+) step 8 (Raf1 MAP kinase kinase kinase activity)

8. MAP kinase kinase kinase activity, enabled by Raf1 [PMID 1322500]
   part of: insulin-like growth factor receptor signaling pathway [PMID 23507142]
   directly positively regulates (+) step 10 (Map2k1 MAP kinase kinase activity) [PMID 1322500]; step 9 (Map2k2 MAP kinase kinase activity) [PMID 1322500]

9. MAP kinase kinase activity, enabled by Map2k2 [PMID 8297798]
   part of: insulin-like growth factor receptor signaling pathway [PMID 21699731]
   directly positively regulates (+) step 12 (Mapk1 MAP kinase activity); step 11 (Mapk3 MAP kinase activity)

10. MAP kinase kinase activity, enabled by Map2k1 [PMID 1411546]
   part of: insulin-like growth factor receptor signaling pathway [PMID 21699731]
   directly positively regulates (+) step 12 (Mapk1 MAP kinase activity) [PMID 21699731]; step 11 (Mapk3 MAP kinase activity) [PMID 21699731]

11. MAP kinase activity, enabled by Mapk3 [PMID 1717989]
   part of: insulin-like growth factor receptor signaling pathway [PMID 14997210, PMID 17348861]

12. MAP kinase activity, enabled by Mapk1 [PMID 8828504]
   part of: insulin-like growth factor receptor signaling pathway [PMID 14997210, PMID 24381169]